6'-Oxokanamycin X
KEGG compound C21251

Properties:
* Formula: C18H33N3O12
* Exact mass: 483.2064
* Mol weight: 483.47

Reactions:
* Kanamycin X + Oxygen <=> 6'-Oxokanamycin X + Hydrogen peroxide (R11267, EC 1.1.3.-)
* Kanamycin A + 2-Oxoglutarate <=> 6'-Oxokanamycin X + L-Glutamate (R11269, EC 2.6.1.94)

Pathways:
* Neomycin, kanamycin and gentamicin biosynthesis (map00524)
* Biosynthesis of secondary metabolites (map01110)

Cross-references:
* PubChem: 315661350
